The preparation of DGD/L@Apt, highlighting the dynamic changes in particle size and surface charge
Smart polymeric nanoparticles for targeted delivery and microenvironment-responsive therapy in pancreatic cancer. Narayani Prasad Kar, et al. Smart Mater Med. 2025 Dec;6(3). PMC13001651, F4

Schematic illustration of the preparation of DGD/L@Apt, highlighting the dynamic changes in particle size and surface charge. The formulation inhibits cancer cell signaling pathways to induce apoptosis and suppresses discoidin domain receptor 1 (DDR1), leading to disorganized collagen alignment. This stromal remodeling facilitates immune cell infiltration and enhances tumor cell destruction [82]. Copyright 2025, Adv. Funct. Mater
